Pathway: methylglyoxal degradation
Organism: Yersinia pseudotuberculosis serotype O:3 (strain YPIII)

Class: Secondary metabolite metabolism

Sub-pathway: (R)-lactate from methylglyoxal
Step 2 of 2: Hydroxyacylglutathione hydrolase, gene gloB (YPK_1106), UniProt B1JR44, EC 3.1.2.6
  an S-(2-hydroxyacyl)glutathione + H2O = a 2-hydroxy carboxylate + glutathione + H(+) [RHEA:21864]
  Cofactors: Zn(2+)
  Function: Thiolesterase that catalyzes the hydrolysis of S-D-lactoyl-glutathione to form glutathione and D-lactic acid.
  Evidence for the pathway: by sequence model
